Caption: Effects of high glucose on fibroblast activity and fibrotic function of different organs. Several different mechanisms of diabetic fibrosis: 1) the activation of neurohumoral pathways, 2) induction and activation of growth factors such as TGF–β and platelet–derived growth factors, 3) stimulation of pro–inflammatory cytokines such as TNF–α and IL–1β. The main pathway that fibroblasts activate in response to high glucose involves ROS production, 4) high glucose can aggravate the damage of ROS to cells, promote cell senescence, and cause chronic inflammation and fibrosis. Ang II, angiotensin II, ROS, reactive oxygen species, PDGFs, platelet–derived growth factors, IL–β, interleukin–β, TNF–α, tumor necrosis factor α.
Paper: Fibroblasts: Immunomodulatory factors in refractory diabetic wound healing. Ye Liu, et al. Front Immunol. 2022;13:918223. PMC9391070, F2
Pathway figure: Fibroblasts: Immunomodulatory factors in refractory diabetic wound healing
